Pathway figure: An Update of Long-Noncoding RNAs in Acute Kidney Injury
Paper: An Update of Long-Noncoding RNAs in Acute Kidney Injury. Lina Yang, et al. Front Physiol. 2022;13:849403. PMC8957988, F2
Text mining of the figure suggests these Homo sapiens genes: NEAT1, MALAT1, PVT1, SNHG5, CRNDE, MEG3, PTEN, GAS5, CASC2
Text mining of the figure suggests these Mus musculus genes: Neat1, Malat1, Pvt1, Snhg5, Crnde, Meg3, Pten, Gas5

Caption: Canonical lncRNAs signaling pathway. LncRNAs are summarized by their function in key signaling pathways in AKI. LncRNAs on the left are the lncRNA which could activate the signaling pathway, while lncRNAs on the right are the lncRNA which could inactivate the signaling pathway. Different colors of circles indicate the different types of AKI. Blue circle: sepsis induced AKI, red circle: ischemic/perfusion induced AKI, brown circle: cisplatin induced AKI.
